MNXR174128: fructan:fructan 6G-fructosyltransferase

Reaction: [1-beta-D-fructofuranosyl-(2->1)](n)-[beta-D-fructofuranosyl-(2->6)]-alpha-D-glucopyranoside (MNXM17075) = D-fructofuranosyl-2-1-D-glucopyranosides (MNXM507468)
Not balanced or not checked.
EC numbers: 2.4.1.243 (6(G)-fructosyltransferase)

The same reaction in each source database:
- ModelSEED rxn17588 (fructan:fructan 6G-fructosyltransferase; 1F(1-beta-D-fructofuranosyl)m sucrose:1F(1-beta-D-fructofuranosyl)nsucrose 6G-fructosyltransferase; 1F-oligo[beta-D-fructofuranosyl-(2->1)-]sucrose 6G-beta-D-fructotransferase; 2.4.1.243-RXN.c; 6G-FFT; 6G-FT; 6G-fructosyltransferase; 6G-fructotransferase): D-fructofuranosyl-2-1-D-glucopyranosides = D-fructofuranosyl-26-D-glucopyranosides
